MNXR186129: reaction in the MetaNetX namespace

Reaction: H(+) (MNXM1) + ETH-NAD-imine adduct (MNXM818462) + H2O (WATER) = NH4(+) (MNXM729302) + ETH-NAD adduct (MNXM818463)
Mass and charge balanced.
Compounds:
- H(+) (MNXM1; mnx:PROTON), H, charge 1, SMILES [H+]
- ETH-NAD-imine adduct (MNXM818462; metacycM:CPD-19992), C29H34N9O14P2, charge -1, SMILES CCC1=CC(C(=N)C2=C(C(N)=O)C=[N+]([C@@H]3O[C@H](COP(=O)([O-])OP(=O)([O-])OC[C@H]4O[C@@H](N5C=NC6=C5N=CN=C6N)[C@H](O)[C@@H]4O)[C@@H](O)[C@H]3O)C=C2)=CC=N1
- H2O (WATER; mnx:WATER), H2O, charge 0, SMILES [H]O[H]
- NH4(+) (MNXM729302; chebi:28938), H4N, charge 1, SMILES [H][N+]([H])([H])[H]
- ETH-NAD adduct (MNXM818463; metacycM:CPD-19993), C29H33N8O15P2, charge -1, SMILES CCC1=CC(C(=O)C2=C(C(N)=O)C=[N+]([C@@H]3O[C@H](COP(=O)([O-])OP(=O)([O-])OC[C@H]4O[C@@H](N5C=NC6=C5N=CN=C6N)[C@H](O)[C@@H]4O)[C@@H](O)[C@H]3O)C=C2)=CC=N1

The same reaction in each source database:
- MetaCyc RXN-18715: ETH-NAD-imine adduct + H2O + H+ => ETH-NAD adduct + ammonium
- ModelSEED rxn45132: H2O + H+ + ETH-NAD-imine adduct = NH3 + ETH-NAD adduct
